Text mining of the figure suggests these Danio rerio genes: ghrl, ghsra, calca, pomca, mc5ra, prss1, gipr, gcga, pmch, trh, th2, ghrh, fshr, pyya, pth2, agt, npb, cga, tshr, nts, nmbr, oprd1a, sctr, vip, bdkrb1, ghra, sstr5, thrab, ccka, lepb, tacr2, grin2da, hrh3, gcgra, gria2a, nmu, kng1, sst1.1, tac1
Text mining of the figure suggests these Homo sapiens genes: GHRL, CALCA, PRSS1, GIPR, MLN, PMCH, TRH, GHRH, FSHR, PTH2, PTH, TRA, AGT, LPA, NPB, CGA, TSHR, NTS, NMBR, SCT, SCTR, VIP, BDKRB1, VIPR2, ST11, SSTR5, TACR2, HRH3, NMU, TAC1

Caption: (Kyoto Encyclopedia of Genes and Genomes (KEGG)) pathway enrichment (P < 0.05) representing neuroactive ligand-receptor interactions from lepa rescue compared to control microarrays. Color scale reflects log2 fold change for differentially expressed genes.
Paper: Leptin-a mediates transcription of genes that participate in central endocrine and phosphatidylinositol signaling pathways in 72-hour embryonic zebrafish (Danio rerio). Matthew Tuttle, et al. PeerJ. 2019;7:e6848. PMC6501765, F2
Pathway figure: Leptin-a mediates transcription of genes that participate in central endocrine and phosphatidylinositol signaling pathways in 72-hour embryonic zebrafish (Danio rerio)
